# xanthine dehydrogenase molybdenum-binding subunit
KEGG ortholog K00087
Symbol: ygeS, xdhA
EC: 1.17.1.4

## Reactions catalysed
- Hypoxanthine + NAD+ + H2O <=> Xanthine + NADH + H+ (R01768)
- Xanthine + NAD+ + H2O <=> Urate + NADH + H+ (R02103)

## Pathways
- Purine metabolism (map00230)
- Metabolic pathways (map01100)
- Microbial metabolism in diverse environments (map01120)
- Nucleotide metabolism (map01232)

## Modules
- Purine degradation, xanthine => urea (M00546)
- Adenine ribonucleotide degradation, AMP => Urate (M00958)
- Guanine ribonucleotide degradation, GMP => Urate (M00959)

## Functional classification
- Enzymes > 1. Oxidoreductases > 1.17  Acting on CH or CH2 groups > 1.17.1  With NAD+ or NADP+ as acceptor > 1.17.1.4  xanthine dehydrogenase

## Genes in model organisms
- Escherichia coli K-12 MG1655: xdhA
- Bacillus subtilis subsp. subtilis 168: pucD

## Cross-references
- COG: COG1529
- GO: 0004854

## References
- Xi H et al. Purine catabolism in Escherichia coli and function of xanthine dehydrogenase in purine salvage. J Bacteriol 182:5332-41 (2000) doi:10.1128/JB.182.19.5332-5341.2000
- Schultz AC et al. Functional analysis of 14 genes that constitute the purine catabolic pathway in Bacillus subtilis and evidence for a novel regulon controlled by the PucR transcription activator. J Bacteriol 183:3293-302 (2001) doi:10.1128/JB.183.11.3293-3302.2001
